EC 2.7.4.22: UMP kinase (part 2 of 2)

Reaction catalysed:
- UMP + ATP = UDP + ADP
Other names: UMPK; UMP-kinase; uridine monophosphate kinase; uridylate kinase
Comments:
- Strictly specific for UMP as substrate and is used by prokaryotes in the de novo synthesis of pyrimidines, in contrast to eukaryotes, which use the dual-specificity enzyme EC 2.7.4.14 for the same purpose.
- Subject of feedback regulation, being inhibited by UTP and activated by GTP.
Class: Transferases (EC 2.-.-.-) > Transferring phosphorus-containing groups (EC 2.7.-.-) > Phosphotransferases with a phosphate group as acceptor (EC 2.7.4.-)
Rhea reactions: UMP + ATP = UDP + ADP (RHEA:24400)
Pathways recorded on its proteins:
- Pyrimidine metabolism; CTP biosynthesis via de novo pathway; UDP from UMP (UMPK route) (554)

- Methanosphaera stadtmanae (strain ATCC 43021 / DSM 3091 / JCM 11832 / MCB-3): pyrH (Q2NEL4)
- Methanospirillum hungatei JF-1 (strain ATCC 27890 / DSM 864 / NBRC 100397 / JF-1): pyrH (Q2FR36)
- Methanothermobacter thermautotrophicus (strain ATCC 29096 / DSM 1053 / JCM 10044 / NBRC 100330 / Delta H) (Methanobacterium thermoautotrophicum): pyrH (O26965)
- Methanothrix thermoacetophila (strain DSM 6194 / JCM 14653 / NBRC 101360 / PT) (Methanosaeta thermophila): pyrH (A0B8B0)
- Methylibium petroleiphilum (strain ATCC BAA-1232 / LMG 22953 / PM1): pyrH (A2SH96)
- Methylobacillus flagellatus (strain ATCC 51484 / DSM 6875 / VKM B-1610 / KT): pyrH (Q1H141)
- Methylococcus capsulatus (strain ATCC 33009 / NCIMB 11132 / Bath): pyrH (Q60BA8)
- Moorella thermoacetica (strain ATCC 39073 / JCM 9320): pyrH (Q2RJP1)
- Mycobacterium avium (strain 104): pyrH (A0QJ19)
- Mycobacterium bovis (strain ATCC BAA-935 / AF2122/97): pyrH (P65930)
- Mycobacterium bovis (strain BCG / Pasteur 1173P2): pyrH (A1KMM7)
- Mycobacterium leprae (strain TN): pyrH (O33045)
- Mycobacterium sp. (strain JLS): pyrH (A3PXZ4)
- Mycobacterium sp. (strain KMS): pyrH (A1UEJ0)
- Mycobacterium sp. (strain MCS): pyrH (Q1BAH2)
- Mycobacterium tuberculosis (strain ATCC 25177 / H37Ra): pyrH (A5U6N8)
- Mycobacterium tuberculosis (strain ATCC 25618 / H37Rv): pyrH (P9WHK5)
- Mycobacterium tuberculosis (strain CDC 1551 / Oshkosh): pyrH (P9WHK4)
- Mycolicibacterium paratuberculosis (strain ATCC BAA-968 / K-10) (Mycobacterium paratuberculosis): pyrH (Q73VR6)
- Mycolicibacterium smegmatis (strain ATCC 700084 / mc(2)155) (Mycobacterium smegmatis): pyrH (A0QVD9)
- Mycolicibacterium vanbaalenii (strain DSM 7251 / JCM 13017 / BCRC 16820 / KCTC 9966 / NRRL B-24157 / PYR-1) (Mycobacterium vanbaalenii): pyrH (A1T784)
- Mycoplasma capricolum subsp. capricolum (strain California kid / ATCC 27343 / NCTC 10154): pyrH (Q2SSA5)
- Mycoplasma mobile (strain ATCC 43663 / 163K / NCTC 11711) (Mesomycoplasma mobile): pyrH (Q6KIN6)
- Mycoplasmoides gallisepticum (strain R(low / passage 15 / clone 2)) (Mycoplasma gallisepticum): pyrH (Q7NC20)
- Mycoplasmoides genitalium (strain ATCC 33530 / DSM 19775 / NCTC 10195 / G37) (Mycoplasma genitalium): pyrH (P47672)
- Mycoplasmoides pneumoniae (strain ATCC 29342 / M129 / Subtype 1) (Mycoplasma pneumoniae): pyrH (P75165)
- Mycoplasmopsis pulmonis (strain UAB CTIP) (Mycoplasma pulmonis): pyrH (Q98QZ0)
- Mycoplasmopsis synoviae (strain 53) (Mycoplasma synoviae): pyrH (Q4A587)
- Myxococcus xanthus (strain DK1622): pyrH (Q1D1I1)
- Natronomonas pharaonis (strain ATCC 35678 / DSM 2160 / CIP 103997 / JCM 8858 / NBRC 14720 / NCIMB 2260 / Gabara) (Halobacterium pharaonis): pyrH (Q3IRL6)
- Neisseria gonorrhoeae (strain ATCC 700825 / FA 1090): pyrH (Q5F5F5)
- Neisseria meningitidis serogroup A / serotype 4A (strain DSM 15465 / Z2491): pyrH (P65931)
- Neisseria meningitidis serogroup B (strain ATCC BAA-335 / MC58): pyrH (P65932)
- Neisseria meningitidis serogroup C / serotype 2a (strain ATCC 700532 / DSM 15464 / FAM18): pyrH (A1KWH8)
- Nitratidesulfovibrio vulgaris (strain ATCC 29579 / DSM 644 / CCUG 34227 / NCIMB 8303 / VKM B-1760 / Hildenborough) (Desulfovibrio vulgaris): pyrH (Q72DQ8)
- Nitratidesulfovibrio vulgaris (strain DP4) (Desulfovibrio vulgaris): pyrH (A1VFB1)
- Nitratiruptor sp. (strain SB155-2): pyrH (A6Q311)
- Nitrobacter hamburgensis (strain DSM 10229 / NCIMB 13809 / X14): pyrH (Q1QMN5)
- Nitrobacter winogradskyi (strain ATCC 25391 / DSM 10237 / CIP 104748 / NCIMB 11846 / Nb-255): pyrH (Q3SRH4)
- Nitrosococcus oceani (strain ATCC 19707 / BCRC 17464 / JCM 30415 / NCIMB 11848 / C-107): pyrH (Q3JCX3)
- Nitrosomonas europaea (strain ATCC 19718 / CIP 103999 / KCTC 2705 / NBRC 14298): pyrH (Q82TZ7)
- Nitrosomonas eutropha (strain DSM 101675 / C91 / Nm57): pyrH (Q0AEH6)
- Nitrosospira multiformis (strain ATCC 25196 / NCIMB 11849 / C 71): pyrH (Q2YBA5)
- Nocardia farcinica (strain IFM 10152): pyrH (Q5YS63)
- Nocardioides sp. (strain ATCC BAA-499 / JS614): pyrH (A1SLQ8)
- Nostoc sp. (strain PCC 7120 / SAG 25.82 / UTEX 2576): pyrH (Q8YXK5)
- Novosphingobium aromaticivorans (strain ATCC 700278 / DSM 12444 / CCUG 56034 / CIP 105152 / NBRC 16084 / F199): pyrH (Q2G8K8)
- Oceanobacillus iheyensis (strain DSM 14371 / CIP 107618 / JCM 11309 / KCTC 3954 / HTE831): pyrH (Q8EQV1)
- Oenococcus oeni (strain ATCC BAA-331 / PSU-1): pyrH (Q04F86)
- Oleidesulfovibrio alaskensis (strain ATCC BAA-1058 / DSM 17464 / G20) (Desulfovibrio alaskensis): pyrH (Q313G6)
- Onion yellows phytoplasma (strain OY-M): pyrH (Q6YR50)
- Orientia tsutsugamushi (strain Boryong) (Rickettsia tsutsugamushi): pyrH (A5CD80)
- Paenarthrobacter aurescens (strain TC1): pyrH (A1R4W1)
- Parabacteroides distasonis (strain ATCC 8503 / DSM 20701 / CIP 104284 / JCM 5825 / NCTC 11152): pyrH (A6LHB0)
- Paraburkholderia xenovorans (strain LB400): pyrH (Q13XB8)
- Paracidovorax citrulli (strain AAC00-1) (Acidovorax citrulli): pyrH (A1TN71)
- Paracoccus denitrificans (strain Pd 1222): pyrH (A1B965)
- Paracoccus zeaxanthinifaciens: pyrH (P59005)
- Paramagnetospirillum magneticum (strain ATCC 700264 / AMB-1) (Magnetospirillum magneticum): pyrH (Q2W4C5)
- Parasynechococcus marenigrum (strain WH8102): pyrH (Q7U5F5)
- Parvibaculum lavamentivorans (strain DS-1 / DSM 13023 / NCIMB 13966): pyrH (A7HY17)
- Pasteurella multocida (strain Pm70): pyrH (Q9CJL5)
- Pectobacterium atrosepticum (strain SCRI 1043 / ATCC BAA-672) (Erwinia carotovora subsp. atroseptica): pyrH (Q6D8E1)
- Pediococcus pentosaceus (strain ATCC 25745 / CCUG 21536 / LMG 10740 / 183-1w): pyrH (Q03FT4)
- Pelobacter propionicus (strain DSM 2379 / NBRC 103807 / OttBd1): pyrH (A1AQN4)
- Phocaeicola vulgatus (strain ATCC 8482 / DSM 1447 / JCM 5826 / CCUG 4940 / NBRC 14291 / NCTC 11154) (Bacteroides vulgatus): pyrH (A6L1I4)
- Photobacterium profundum (strain SS9): pyrH (Q6LN26)
- Photorhabdus laumondii subsp. laumondii (strain DSM 15139 / CIP 105565 / TT01) (Photorhabdus luminescens subsp. laumondii): pyrH (Q7N8P5)
- Picrophilus torridus (strain ATCC 700027 / DSM 9790 / JCM 10055 / NBRC 100828 / KAW 2/3): pyrH (Q6KZ23)
- Polaromonas naphthalenivorans (strain CJ2): pyrH (A1VN42)
- Polaromonas sp. (strain JS666 / ATCC BAA-500): pyrH (Q12A33)
- Porphyromonas gingivalis (strain ATCC BAA-308 / W83): pyrH (Q7MTP5)
- Prochlorococcus marinus (strain AS9601): pyrH (A2BQ03)
- Prochlorococcus marinus (strain MIT 9215): pyrH (A8G3N7)
- Prochlorococcus marinus (strain MIT 9301): pyrH (A3PBP6)
- Prochlorococcus marinus (strain MIT 9303): pyrH (A2C7Q3)
- Prochlorococcus marinus (strain MIT 9312): pyrH (Q31C12)
- Prochlorococcus marinus (strain MIT 9313): pyrH (Q7V6C2)
- Prochlorococcus marinus (strain MIT 9515): pyrH (A2BVI4)
- Prochlorococcus marinus (strain NATL1A): pyrH (A2C0Y1)
- Prochlorococcus marinus (strain NATL2A): pyrH (Q46GQ4)
- Prochlorococcus marinus (strain SARG / CCMP1375 / SS120): pyrH (Q7VD61)
- Prochlorococcus marinus subsp. pastoris (strain CCMP1986 / NIES-2087 / MED4): pyrH (Q7V2F8)
- Protochlamydia amoebophila (strain UWE25): pyrH (Q6M9Z8)
- Pseudoalteromonas atlantica (strain T6c / ATCC BAA-1087): pyrH (Q15WG1)
- Pseudoalteromonas translucida (strain TAC 125): pyrH (Q3IIX6)
- Pseudomonas aeruginosa (strain ATCC 15692 / DSM 22644 / CIP 104116 / JCM 14847 / LMG 12228 / 1C / PRS 101 / PAO1): pyrH (O82852)
- Pseudomonas aeruginosa (strain UCBPP-PA14): pyrH (Q02RC6)
- Pseudomonas entomophila (strain DSM 28517 / CCUG 61470 / CECT 7985 / L48): pyrH (Q1I628)
- Pseudomonas fluorescens (strain ATCC BAA-477 / NRRL B-23932 / Pf-5): pyrH (Q4KHH4)
- Pseudomonas fluorescens (strain Pf0-1): pyrH (Q3KHB0)
- Pseudomonas paraeruginosa (strain DSM 24068 / PA7) (Pseudomonas aeruginosa (strain PA7)): pyrH (A6V1D4)
- Pseudomonas putida (strain ATCC 47054 / DSM 6125 / CFBP 8728 / NCIMB 11950 / KT2440): pyrH (Q88MH8)
- Pseudomonas putida (strain ATCC 700007 / DSM 6899 / JCM 31910 / BCRC 17059 / LMG 24140 / F1): pyrH (A5W848)
- Pseudomonas savastanoi pv. phaseolicola (strain 1448A / Race 6) (Pseudomonas syringae pv. phaseolicola (strain 1448A / Race 6)): pyrH (Q48F61)
- Pseudomonas syringae pv. syringae (strain B728a): pyrH (Q4ZWS6)
- Pseudomonas syringae pv. tomato (strain ATCC BAA-871 / DC3000): pyrH (Q886P1)
- Pseudothermotoga lettingae (strain ATCC BAA-301 / DSM 14385 / NBRC 107922 / TMO) (Thermotoga lettingae): pyrH (A8F5E8)
- Psychrobacter arcticus (strain DSM 17307 / VKM B-2377 / 273-4): pyrH (Q4FRH5)
- Psychrobacter cryohalolentis (strain ATCC BAA-1226 / DSM 17306 / VKM B-2378 / K5): pyrH (Q1QA12)
- Psychrobacter sp. (strain PRwf-1): pyrH (A5WGF1)
- Psychromonas ingrahamii (strain DSM 17664 / CCUG 51855 / 37): pyrH (A1SYW1)
- Pyrobaculum aerophilum (strain ATCC 51768 / DSM 7523 / JCM 9630 / CIP 104966 / NBRC 100827 / IM2): pyrH (Q8ZTP3)
- Pyrobaculum arsenaticum (strain DSM 13514 / JCM 11321 / PZ6): pyrH (A4WLE9)
- Pyrobaculum calidifontis (strain DSM 21063 / JCM 11548 / VA1): pyrH (A3MX54)
- Pyrobaculum islandicum (strain DSM 4184 / JCM 9189 / GEO3): pyrH (A1RRX6)
- Pyrobaculum neutrophilum (strain DSM 2338 / JCM 9278 / NBRC 100436 / V24Sta) (Thermoproteus neutrophilus): pyrH (B1Y9Y6)
- Pyrococcus abyssi (strain GE5 / Orsay): pyrH (Q9V0P2)
- Pyrococcus furiosus (strain ATCC 43587 / DSM 3638 / JCM 8422 / Vc1): pyrH (Q8U122)
- Pyrococcus horikoshii (strain ATCC 700860 / DSM 12428 / JCM 9974 / NBRC 100139 / OT-3): pyrH (O50116)
- Ralstonia nicotianae (strain ATCC BAA-1114 / GMI1000) (Ralstonia solanacearum): pyrH (Q8XZI9)
- Rhizobium etli (strain ATCC 51251 / DSM 11541 / JCM 21823 / NBRC 15573 / CFN 42): pyrH (Q2K8Y5)
- Rhizobium johnstonii (strain DSM 114642 / LMG 32736 / 3841) (Rhizobium leguminosarum bv. viciae): pyrH (Q1MH52)
- Rhizobium meliloti (strain 1021) (Ensifer meliloti) (Sinorhizobium meliloti): pyrH (Q92Q53)
- Rhizorhabdus wittichii (strain DSM 6014 / CCUG 31198 / JCM 15750 / NBRC 105917 / EY 4224 / RW1) (Sphingomonas wittichii): pyrH (A5V3G4)
- Rhodococcus jostii (strain RHA1): pyrH (Q0S283)
- Rhodopirellula baltica (strain DSM 10527 / NCIMB 13988 / SH1): pyrH (Q7UTH1)
- Rhodopseudomonas palustris (strain ATCC BAA-98 / CGA009): pyrH (Q6N5Q3)
- Rhodopseudomonas palustris (strain BisA53): pyrH (Q07NJ1)
- Rhodopseudomonas palustris (strain BisB18): pyrH (Q215E7)
- Rhodopseudomonas palustris (strain BisB5): pyrH (Q136A6)
- Rhodopseudomonas palustris (strain HaA2): pyrH (Q2IW82)
- Rhodospirillum rubrum (strain ATCC 11170 / ATH 1.1.1 / DSM 467 / LMG 4362 / NCIMB 8255 / S1): pyrH (Q2RU07)
- Rickettsia akari (strain Hartford): pyrH (A8GMC4)
- Rickettsia bellii (strain OSU 85-389): pyrH (A8GV49)
- Rickettsia bellii (strain RML369-C): pyrH (Q1RHF2)
- Rickettsia canadensis (strain McKiel): pyrH (A8EXM4)
- Rickettsia conorii (strain ATCC VR-613 / Malish 7): pyrH (Q92J71)
- Rickettsia felis (strain ATCC VR-1525 / URRWXCal2) (Rickettsia azadi): pyrH (Q4UKF4)
- Rickettsia massiliae (strain Mtu5): pyrH (A8F0R3)
- Rickettsia prowazekii (strain Madrid E): pyrH (Q9ZE07)
- Rickettsia rickettsii (strain Sheila Smith): pyrH (A8GQY1)
- Rickettsia typhi (strain ATCC VR-144 / Wilmington): pyrH (Q68XL3)
- Roseiflexus sp. (strain RS-1): pyrH (A5UUV0)
- Roseobacter denitrificans (strain ATCC 33942 / OCh 114) (Erythrobacter sp. (strain OCh 114)) (Roseobacter denitrificans): pyrH (Q166F6)
- Rubrobacter xylanophilus (strain DSM 9941 / JCM 11954 / NBRC 16129 / PRD-1): pyrH (Q1AW66)
- Ruegeria pomeroyi (strain ATCC 700808 / DSM 15171 / DSS-3) (Silicibacter pomeroyi): pyrH (Q5LSV4)
- Ruegeria sp. (strain TM1040) (Silicibacter sp.): pyrH (Q1GGR9)
- Ruthia magnifica subsp. Calyptogena magnifica: pyrH (A1AVT7)
- Saccharolobus islandicus (strain L.S.2.15 / Lassen #1) (Sulfolobus islandicus): pyrH (C3MPM9)
- Saccharolobus islandicus (strain M.14.25 / Kamchatka #1) (Sulfolobus islandicus): pyrH (C3MYM3)
- Saccharolobus islandicus (strain M.16.27) (Sulfolobus islandicus): pyrH (C3N5A5)
- Saccharolobus islandicus (strain M.16.4 / Kamchatka #3) (Sulfolobus islandicus): pyrH (C4KGX1)
- Saccharolobus islandicus (strain Y.G.57.14 / Yellowstone #1) (Sulfolobus islandicus): pyrH (C3NDV9)
- Saccharolobus islandicus (strain Y.N.15.51 / Yellowstone #2) (Sulfolobus islandicus): pyrH (C3NHU4)
- Saccharolobus solfataricus (strain ATCC 35092 / DSM 1617 / JCM 11322 / P2) (Sulfolobus solfataricus): pyrH (Q97ZE2)
- Saccharophagus degradans (strain 2-40 / ATCC 43961 / DSM 17024): pyrH (Q21HH4)
- Saccharopolyspora erythraea (strain ATCC 11635 / DSM 40517 / JCM 4748 / NBRC 13426 / NCIMB 8594 / NRRL 2338): pyrH (A4FMD5)
- Salinibacter ruber (strain DSM 13855 / M31): pyrH (Q2S6J2)
- Salmonella choleraesuis (strain SC-B67): pyrH (Q57T37)
- Salmonella paratyphi A (strain ATCC 9150 / SARB42): pyrH (Q5PD61)
- Salmonella typhi: pyrH (P65934)
- Salmonella typhimurium (strain LT2 / SGSC1412 / ATCC 700720): pyrH (P65933)
- Serratia proteamaculans (strain 568): pyrH (A8GIE4)
- Shewanella amazonensis (strain ATCC BAA-1098 / SB2B): pyrH (A1S4P2)
- Shewanella baltica (strain OS155 / ATCC BAA-1091): pyrH (A3D2K7)
- Shewanella baltica (strain OS185): pyrH (A6WLA8)
- Shewanella denitrificans (strain OS217 / ATCC BAA-1090 / DSM 15013): pyrH (Q12NY5)
- Shewanella frigidimarina (strain NCIMB 400): pyrH (Q085E0)
- Shewanella loihica (strain ATCC BAA-1088 / PV-4): pyrH (A3QGA1)
- Shewanella oneidensis (strain ATCC 700550 / JCM 31522 / CIP 106686 / LMG 19005 / NCIMB 14063 / MR-1): pyrH (Q8EGH3)
- Shewanella putrefaciens (strain CN-32 / ATCC BAA-453): pyrH (A4Y545)
- Shewanella sp. (strain ANA-3): pyrH (A0KZ21)
- Shewanella sp. (strain MR-4): pyrH (Q0HGV7)
- Shewanella sp. (strain MR-7): pyrH (Q0HT64)
- Shewanella sp. (strain W3-18-1): pyrH (A1RLM5)
- Shigella boydii serotype 4 (strain Sb227): pyrH (Q325W9)
- Shigella dysenteriae serotype 1 (strain Sd197): pyrH (Q32JT8)
- Shigella flexneri: pyrH (P0A7F2)
- Shigella flexneri serotype 5b (strain 8401): pyrH (Q0T838)
- Shigella sonnei (strain Ss046): pyrH (Q3Z5I7)
- Shouchella clausii (strain KSM-K16) (Alkalihalobacillus clausii): pyrH (Q5WFT0)
- Sinorhizobium medicae (strain WSM419) (Ensifer medicae): pyrH (A6U8K4)
- Sodalis glossinidius (strain morsitans): pyrH (Q2NRK9)
- Solibacter usitatus (strain Ellin6076): pyrH (Q02AL3)
- Sphingopyxis alaskensis (strain DSM 13593 / LMG 18877 / RB2256) (Sphingomonas alaskensis): pyrH (Q1GRQ2)
- Staphylococcus aureus (strain COL): pyrH (Q5HGH3)
- Staphylococcus aureus (strain MRSA252): pyrH (Q6GHH7)
- Staphylococcus aureus (strain MSSA476): pyrH (Q6G9V5)
- Staphylococcus aureus (strain MW2): pyrH (P65937)
- Staphylococcus aureus (strain Mu3 / ATCC 700698): pyrH (A7X1N6)
- Staphylococcus aureus (strain Mu50 / ATCC 700699): pyrH (P65935)
- Staphylococcus aureus (strain N315): pyrH (P65936)
- Staphylococcus aureus (strain NCTC 8325 / PS 47): pyrH (Q2FZ22)
- Staphylococcus aureus (strain Newman): pyrH (A6QGF8)
- Staphylococcus aureus (strain USA300): pyrH (Q2FHI0)
- Staphylococcus aureus (strain bovine RF122 / ET3-1): pyrH (Q2YXL0)
- Staphylococcus epidermidis (strain ATCC 12228 / FDA PCI 1200): pyrH (Q8CSU1)
- Staphylococcus epidermidis (strain ATCC 35984 / DSM 28319 / BCRC 17069 / CCUG 31568 / BM 3577 / RP62A): pyrH (Q5HPT3)
- Staphylococcus haemolyticus (strain JCSC1435): pyrH (Q4L5W0)
- Staphylococcus saprophyticus subsp. saprophyticus (strain ATCC 15305 / DSM 20229 / NCIMB 8711 / NCTC 7292 / S-41): pyrH (Q49X43)
- Staphylothermus marinus (strain ATCC 43588 / DSM 3639 / JCM 9404 / F1): pyrH (A3DMM2)
- Streptococcus agalactiae serotype III (strain NEM316): pyrH (Q8E431)
- Streptococcus agalactiae serotype Ia (strain ATCC 27591 / A909 / CDC SS700): pyrH (Q3K010)
- Streptococcus agalactiae serotype V (strain ATCC BAA-611 / 2603 V/R): pyrH (Q8DYG8)
- Streptococcus gordonii (strain Challis / ATCC 35105 / BCRC 15272 / CH1 / DL1 / V288): pyrH (A8AY71)
- Streptococcus mutans serotype c (strain ATCC 700610 / UA159): pyrH (Q8DSY1)
- Streptococcus pneumoniae (strain ATCC BAA-255 / R6): pyrH (Q8DQ50)
- Streptococcus pneumoniae serotype 2 (strain D39 / NCTC 7466): pyrH (Q04KY1)
- Streptococcus pneumoniae serotype 4 (strain ATCC BAA-334 / TIGR4): pyrH (Q97R83)
- Streptococcus pyogenes serotype M1: pyrH (P65938)
- Streptococcus pyogenes serotype M12 (strain MGAS2096): pyrH (Q1JD59)
- Streptococcus pyogenes serotype M12 (strain MGAS9429): pyrH (Q1JN32)
- Streptococcus pyogenes serotype M18 (strain MGAS8232): pyrH (P65940)
- Streptococcus pyogenes serotype M2 (strain MGAS10270): pyrH (Q1JI78)
- Streptococcus pyogenes serotype M28 (strain MGAS6180): pyrH (Q48UX7)
- Streptococcus pyogenes serotype M3 (strain ATCC BAA-595 / MGAS315): pyrH (P0DD72)
- Streptococcus pyogenes serotype M3 (strain SSI-1): pyrH (P0DD73)
- Streptococcus pyogenes serotype M4 (strain MGAS10750): pyrH (Q1J833)
- Streptococcus pyogenes serotype M5 (strain Manfredo): pyrH (A2RG31)
- Streptococcus pyogenes serotype M6 (strain ATCC BAA-946 / MGAS10394): pyrH (Q5XDH4)
- Streptococcus sanguinis (strain SK36): pyrH (A3CPA3)
- Streptococcus suis (strain 05ZYH33): pyrH (A4VW04)
- Streptococcus suis (strain 98HAH33): pyrH (A4W2B2)
- Streptococcus thermophilus (strain ATCC BAA-250 / LMG 18311): pyrH (Q5M5N0)
- Streptococcus thermophilus (strain ATCC BAA-491 / LMD-9): pyrH (Q03M16)
- Streptococcus thermophilus (strain CNRZ 1066): pyrH (Q5M141)
- Streptomyces avermitilis (strain ATCC 31267 / DSM 46492 / JCM 5070 / NBRC 14893 / NCIMB 12804 / NRRL 8165 / MA-4680): pyrH (Q82JX9)
- Streptomyces coelicolor (strain ATCC BAA-471 / A3(2) / M145): pyrH (O69913)
- Stutzerimonas stutzeri (strain A1501) (Pseudomonas stutzeri): pyrH (A4VJS3)
- Sulfolobus acidocaldarius (strain ATCC 33909 / DSM 639 / JCM 8929 / NBRC 15157 / NCIMB 11770): pyrH (Q4J986)
- Sulfurimonas denitrificans (strain ATCC 33889 / DSM 1251) (Thiomicrospira denitrificans (strain ATCC 33889 / DSM 1251)): pyrH (Q30SN5)
- Sulfurisphaera tokodaii (strain DSM 16993 / JCM 10545 / NBRC 100140 / 7) (Sulfolobus tokodaii): pyrH (Q971S6)
- Sulfurovum sp. (strain NBC37-1): pyrH (A6QB35)
- Symbiobacterium thermophilum (strain DSM 24528 / JCM 14929 / IAM 14863 / T): pyrH (Q67PB5)
- Synechococcus elongatus (strain ATCC 33912 / PCC 7942 / FACHB-805) (Anacystis nidulans R2): pyrH (Q31QY1)
- Synechococcus sp. (strain ATCC 27144 / PCC 6301 / SAUG 1402/1) (Anacystis nidulans): pyrH (Q5N3B6)
- Synechococcus sp. (strain CC9311): pyrH (Q0I8L5)
- Synechococcus sp. (strain CC9605): pyrH (Q3ALP7)
- Synechococcus sp. (strain CC9902): pyrH (Q3AV98)
- Synechococcus sp. (strain JA-2-3B'a(2-13)) (Cyanobacteria bacterium Yellowstone B-Prime): pyrH (Q2JJE2)
- Synechococcus sp. (strain JA-3-3Ab) (Cyanobacteria bacterium Yellowstone A-Prime): pyrH (Q2JS42)
- Synechococcus sp. (strain RCC307): pyrH (A5GSA3)
- Synechococcus sp. (strain WH7803): pyrH (A5GJF0)
- Synechocystis sp. (strain ATCC 27184 / PCC 6803 / Kazusa): pyrH (P74457)
- Syntrophobacter fumaroxidans (strain DSM 10017 / MPOB): pyrH (A0LJ65)
- Syntrophomonas wolfei subsp. wolfei (strain DSM 2245B / Goettingen): pyrH (Q0AYK2)
- Syntrophotalea carbinolica (strain DSM 2380 / NBRC 103641 / GraBd1) (Pelobacter carbinolicus): pyrH (Q3A397)
- Syntrophus aciditrophicus (strain SB): pyrH (Q2LTQ5)
- Thermobifida fusca (strain YX): pyrH (Q47S51)
- Thermococcus gammatolerans (strain DSM 15229 / JCM 11827 / EJ3): pyrH (C5A3Q1)
- Thermococcus kodakarensis (strain ATCC BAA-918 / JCM 12380 / KOD1) (Pyrococcus kodakaraensis (strain KOD1)): pyrH (Q5JFZ7)
- Thermococcus onnurineus (strain NA1): pyrH (B6YXE5)
- Thermococcus sibiricus (strain DSM 12597 / MM 739): pyrH (C6A429)
- Thermofilum pendens (strain DSM 2475 / Hrk 5): pyrH (A1RXJ4)
- Thermoplasma acidophilum (strain ATCC 25905 / DSM 1728 / JCM 9062 / NBRC 15155 / AMRC-C165): pyrH (Q9HKV7)
- Thermoplasma volcanium (strain ATCC 51530 / DSM 4299 / JCM 9571 / NBRC 15438 / GSS1): pyrH (Q97B72)
- Thermosipho melanesiensis (strain DSM 12029 / CIP 104789 / BI429): pyrH (A6LK98)
- Thermosynechococcus vestitus (strain NIES-2133 / IAM M-273 / BP-1): pyrH (Q8DM63)
- Thermotoga maritima (strain ATCC 43589 / DSM 3109 / JCM 10099 / NBRC 100826 / MSB8): pyrH (Q9X1U0)
- Thermotoga petrophila (strain ATCC BAA-488 / DSM 13995 / JCM 10881 / RKU-1): pyrH (A5ILX9)
- Thermus thermophilus (strain ATCC 27634 / DSM 579 / HB8): pyrH (P43891)
- Thermus thermophilus (strain ATCC BAA-163 / DSM 7039 / HB27): pyrH (Q72KD9)
- Thiobacillus denitrificans (strain ATCC 25259 / T1): pyrH (Q3SKN7)
- Trichodesmium erythraeum (strain IMS101): pyrH (Q10Y48)
- Trichormus variabilis (strain ATCC 29413 / PCC 7937) (Anabaena variabilis): pyrH (Q3MFI4)
- Tropheryma whipplei (strain TW08/27) (Whipple's bacillus): pyrH (Q83HZ6)
- Tropheryma whipplei (strain Twist) (Whipple's bacillus): pyrH (Q83G72)
- Ureaplasma parvum serovar 3 (strain ATCC 700970): pyrH (Q9PPX6)
- Verminephrobacter eiseniae (strain EF01-2): pyrH (A1WHU4)
- Vesicomyosocius okutanii subsp. Calyptogena okutanii (strain HA): pyrH (A5CXD7)
- Vibrio campbellii (strain ATCC BAA-1116): pyrH (A7N1X5)
- Vibrio cholerae serotype O1 (strain ATCC 39315 / El Tor Inaba N16961): pyrH (Q9KPV4)
- Vibrio cholerae serotype O1 (strain ATCC 39541 / Classical Ogawa 395 / O395): pyrH (A5F619)
- Vibrio parahaemolyticus serotype O3:K6 (strain RIMD 2210633): pyrH (Q87ME0)
- Vibrio vulnificus (strain CMCP6): pyrH (Q8DBF9)
- Vibrio vulnificus (strain YJ016): pyrH (Q7MIG2)
- Wigglesworthia glossinidia brevipalpis: pyrH (Q8D2G4)
- Wolbachia pipientis wMel: pyrH (Q73HM2)
- Wolbachia sp. subsp. Brugia malayi (strain TRS): pyrH (Q5GRI0)
- Wolinella succinogenes (strain ATCC 29543 / DSM 1740 / CCUG 13145 / JCM 31913 / LMG 7466 / NCTC 11488 / FDC 602W) (Vibrio succinogenes): pyrH (Q7MAH8)
- Xanthomonas campestris pv. campestris (strain 8004): pyrH (Q4USQ8)
- Xanthomonas campestris pv. campestris (strain ATCC 33913 / DSM 3586 / NCPPB 528 / LMG 568 / P 25): pyrH (P59009)
- Xanthomonas citri pv. citri (strain 306): pyrH (P59008)
- Xanthomonas euvesicatoria pv. vesicatoria (strain 85-10) (Xanthomonas campestris pv. vesicatoria): pyrH (Q3BVK6)
- Xanthomonas oryzae pv. oryzae (strain KACC10331 / KXO85): pyrH (Q5H1E3)
- Xanthomonas oryzae pv. oryzae (strain MAFF 311018): pyrH (Q2P4A8)
- Xylella fastidiosa (strain 9a5c): pyrH (Q9PEH0)
- Xylella fastidiosa (strain Temecula1 / ATCC 700964): pyrH (Q87EH1)
- Yersinia enterocolitica serotype O:8 / biotype 1B (strain NCTC 13174 / 8081): pyrH (A1JP80)
- Yersinia pestis: pyrH (Q8ZH64)
- Yersinia pestis (strain Pestoides F): pyrH (A4TL89)
- Yersinia pestis bv. Antiqua (strain Antiqua): pyrH (Q1CAN2)
- Yersinia pestis bv. Antiqua (strain Nepal516): pyrH (Q1CFE9)
- Yersinia pseudotuberculosis serotype I (strain IP32953): pyrH (Q667J1)
- Yersinia pseudotuberculosis serotype O:1b (strain IP 31758): pyrH (A7FFH1)
- Zymomonas mobilis subsp. mobilis (strain ATCC 31821 / ZM4 / CP4): pyrH (Q9X5E9)
